ModelSEED biochemistry: compounds

Cyclopeptine (cpd31201): formula C17H16N2O2, charge 0, mass 280.1212; SMILES CN1C(=O)c2ccccc2NC(=O)[C@@H]1Cc1ccccc1; InChIKey KSQNKZMAMGACTL-HNNXBMFYSA-N; synonyms (3S)-3-Benzyl-4-methyl-3,4-dihydro-1H-1,4-benzodiazepine-2,5-dione; KEGG C20579; reaction: 2 ATP + S-Adenosyl-L-methionine + L-Phenylalanine + Anthranilate => 2 PPi + 2 AMP + S-Adenosyl-homocysteine + 2 H+ + Cyclopeptine (rxn40280)
[tRNA(Ile2)]-2-agmatinylcytidine34 (cpd31202): formula C24H40N7O19P3R2, charge -2, mass 0.0; KEGG C20580; reaction: H2O + ATP + Agmatine + [tRNA(Ile2)]-cytidine34 <=> 2 Phosphate + AMP + 2 H+ + [tRNA(Ile2)]-2-agmatinylcytidine34 (rxn40281)
Lolicine A (cpd31203): formula C38H53NO5, charge 0, mass 603.3924; SMILES CC(C)(O)[C@@H]1C[C@@H](O)[C@]2(C)[C@H](CC[C@@]3(C)[C@H]2CC[C@H]2Cc4c([nH]c5ccc6c(c45)C[C@@H]4[C@@H](C6=O)C(C)(C)OC4(C)C)[C@@]23C)O1; InChIKey LUBQWHCYCGWUJS-GARPVJMRSA-N; KEGG C20584
Lolicine B (cpd31204): formula C38H51NO6, charge 0, mass 617.3716; SMILES CC(C)(O)[C@@H]1C[C@@H](O)[C@]2(C=O)[C@H](CC[C@@]3(C)[C@H]2CC[C@H]2Cc4c([nH]c5ccc6c(c45)C[C@@H]4[C@@H](C6=O)C(C)(C)OC4(C)C)[C@@]23C)O1; InChIKey PEJCOIYIVMELDV-GARPVJMRSA-N; KEGG C20585
Tetrabromophenol blue (cpd31207): formula C19H5Br8O5S, charge -1, mass 977.3403; SMILES O=S1(=O)OC(c2cc(Br)c([O-])c(Br)c2)(c2cc(Br)c(O)c(Br)c2)c2c(Br)c(Br)c(Br)c(Br)c21; InChIKey QPMIVFWZGPTDPN-UHFFFAOYSA-M; KEGG C20588
beta-Ergocryptine (cpd31209): formula C32H41N5O5, charge 0, mass 575.3108; SMILES CC[C@H](C)[C@H]1C(=O)N2CCC[C@H]2[C@]2(O)O[C@](NC(=O)[C@@H]3C=C4c5cccc6[nH]cc(c56)C[C@H]4N(C)C3)(C(C)C)C(=O)N12; InChIKey YYWXOXLDOMRDHW-SDMXVIBFSA-N; KEGG C20590
Fusaproliferin (cpd31210): formula C27H40O5, charge 0, mass 444.2876; SMILES CC(=O)OC[C@@H](C)C1=C(O)C(=O)[C@@]2(C)C/C=C(\C)CC/C=C(\C)CC[C@H](O)/C(C)=C/C[C@H]12; InChIKey VRGWBRLULZUWAJ-UEWDWXLZSA-N; synonyms (-)-Fusaproliferin; KEGG C20591
Moniliformin (cpd31211): formula C4HO3, charge -1, mass 98.0004; SMILES O=c1cc([O-])c1=O; InChIKey KGPQKNJSZNXOPV-UHFFFAOYSA-M; KEGG C20592
Penitrem D (cpd31215): formula C37H45NO4, charge 0, mass 567.3349; SMILES C=C1Cc2ccc3[nH]c4c5c3c2[C@H]2[C@@H]1C[C@@H]2C(C)(C)O[C@H]5[C@@H]1CC[C@@]2(O)C3=C[C@@H](O)[C@@H](C(=C)C)O[C@H]3CC[C@]2(C)[C@@]41C; InChIKey XOASTWITKYDKAJ-PPQPEBMASA-N; KEGG C20596; reaction: beta-Paxitriol <=> Penitrem D (rxn40326)
Penitrem E (cpd31216): formula C37H45NO6, charge 0, mass 599.3247; SMILES C=C(C)[C@H]1O[C@H]2CC[C@@]3(C)[C@@](O)(CC[C@H]4[C@@H]5OC(C)(C)[C@H]6C[C@@H]7C(=C)Cc8ccc9[nH]c(c5c9c8[C@@]76O)[C@@]43C)[C@]23O[C@@H]3[C@H]1O; InChIKey LTCFBVUSILPMGG-BRSLXYMHSA-N; KEGG C20597
Penitrem F (cpd31217): formula C37H44ClNO5, charge 0, mass 617.2908; SMILES C=C1Cc2c(Cl)cc3[nH]c4c5c3c2[C@H]2[C@@H]1C[C@@H]2C(C)(C)O[C@H]5[C@@H]1CC[C@@]2(O)[C@@]35O[C@@H]3[C@@H](O)[C@@H](C(=C)C)O[C@H]5CC[C@]2(C)[C@@]41C; InChIKey YWORPEZTBDVGCS-JCMMWUKFSA-N; KEGG C20598
Pennigritrem (cpd31218): formula C37H44ClNO6, charge 0, mass 633.2857; SMILES C=C1Cc2c(Cl)cc3[nH]c4c5c3c2[C@@]2(O)[C@@H]1C[C@@H]2C(C)(C)O[C@H]5[C@@H]1CC[C@@]2(O)[C@@]35O[C@@H]3[C@H]3OC(C)(C)[C@H]3O[C@H]5CC[C@]2(C)[C@@]41C; InChIKey HYLKKEXCEIKCIN-XKRGAXACSA-N; KEGG C20599
Janthitrem B (cpd31219): formula C37H47NO5, charge 0, mass 585.3454; SMILES C=C(C)[C@H]1O[C@H]2CC[C@@]3(C)[C@@](O)(CC[C@H]4Cc5c([nH]c6cc7c(cc56)[C@@H](O)[C@H]5C7=CC(C)(C)OC5(C)C)[C@@]43C)C2=C[C@H]1O; InChIKey FYYNBFCZCKFSKS-QSDHUPEDSA-N; KEGG C20600
Janthitrem C (cpd31220): formula C37H47NO4, charge 0, mass 569.3505; SMILES C=C(C)[C@H]1O[C@H]2CC[C@@]3(C)[C@@](O)(CC[C@H]4Cc5c([nH]c6cc7c(cc56)C[C@H]5C7=CC(C)(C)OC5(C)C)[C@@]43C)C2=C[C@H]1O; InChIKey HVLXXQDJGPKVMK-NCVKUBNTSA-N; KEGG C20601; reaction: Janthitrem C => beta-Paxitriol (rxn40327)
L-Enduracididine (cpd31221): formula C6H13N4O2, charge 1, mass 172.096; SMILES NC1=[NH+]C[C@@H](C[C@H]([NH3+])C(=O)[O-])N1; InChIKey VFXRPXBQCNHQRQ-DMTCNVIQSA-O; synonyms (2S)-2-azaniumyl-3-[(4R)-2-iminioimidazolidin-4-yl]propanoate; L-enduracididinium; KEGG C20602; MetaCyc CPD-15411; ChEBI 73936; reaction: O2 + 2-Oxoglutarate + L-Enduracididine => CO2 + Succinate + (3S)-3-Hydroxy-L-enduracididine (rxn40218)
(3S)-3-Hydroxy-L-enduracididine (cpd31222): formula C6H13N4O3, charge 1, mass 188.0909; SMILES NC1=[NH+]C[C@@H]([C@H](O)[C@H]([NH3+])C(=O)[O-])N1; InChIKey RFBWLSHSKDHIQO-HZLVTQRSSA-O; synonyms (2S,3R)-2-azaniumyl-3-hydroxy-3-[(4S)-2-iminioimidazolidin-4-yl]propanoate; (3S)-3-hydroxy-L-enduracididinium; beta-hydroxyenduracididine; KEGG C20603; MetaCyc CPD-15412; ChEBI 73937; reaction: O2 + 2-Oxoglutarate + L-Enduracididine => CO2 + Succinate + (3S)-3-Hydroxy-L-enduracididine (rxn40218)
beta-D-Glc-(1->3)-alpha-D-GlcNAc-diphospho-ditrans,octacis-undecaprenol (cpd31231): formula C69H113NO17P2, charge -2, mass 1291.764; SMILES CC(=O)N[C@H]1[C@@H](OP(=O)([O-])OP(=O)([O-])OC/C=C(/C)CC/C=C(/C)CC/C=C(/C)CC/C=C(/C)CC/C=C(/C)CC/C=C(/C)CC/C=C(/C)CC/C=C(/C)CC/C=C(\C)CC/C=C(\C)CCC=C(C)C)O[C@H](CO)[C@@H](O)[C@@H]1O[C@@H]1O[C@H](CO)[C@@H](O)[C@H](O)[C@H]1O; InChIKey WZXSCLOEBAZOTJ-RDRPKIEGSA-L; synonyms 2-acetamido-2-deoxy-3-O-beta-D-glucoopyranosyl-1-O-{[({[(2Z,6Z,10Z,14Z,18Z,22Z,26Z,30Z,34E,38E)-3,7,11,15,19,23,27,31,35,39,43-undecamethyltetratetraconta-2,6,10,14,18,22,26,30,34,38,42-undecaen-1-yl]oxy}phosphinato)oxy]phosphinato}-alpha-D-glucopyranose; beta-D-Glc-(1->3)-alpha-D-GlcNAc-di-trans,octa-cis-undecaprenyl diphosphate; beta-D-Glc-(1->3)-alpha-D-GlcNAc-diphospho-ditrans,polycis-undecaprenol(2-); KEGG C20619; ChEBI 73986; reaction: UDP-glucose + Undecaprenyl diphospho N-acetyl-glucosamine <=> UDP + H+ + beta-D-Glc-(1->3)-alpha-D-GlcNAc-diphospho-ditrans,octacis-undecaprenol (rxn40232)
alpha-D-Gal-(1->3)-(alpha-L-Fuc-(1->2))-beta-D-Gal-(1->3)-alpha-D-GalNAc-(1->3)-alpha-D-GalNAc-diphospho-ditrans,octacis-undecaprenol (cpd31237): formula C89H146N2O31P2, charge -2, mass 1802.9541; SMILES CC(C)=CCC/C(C)=C/CC/C(C)=C/CC/C(C)=C\CC/C(C)=C\CC/C(C)=C\CC/C(C)=C\CC/C(C)=C\CC/C(C)=C\CC/C(C)=C\CC/C(C)=C\COP(=O)(O)OP(=O)(O)O[C@H]1O[C@H](CO)[C@H](O)[C@H](O[C@H]2O[C@H](CO)[C@H](O)[C@H](O[C@@H]3O[C@H](CO)[C@H](O)[C@H](O[C@H]4O[C@H](CO)[C@H](O)[C@H](O)[C@H]4O)[C@H]3O[C@@H]3O[C@@H](C)[C@@H](O)[C@@H](O)[C@@H]3O)[C@H]2N=C(C)[O-])[C@H]1N=C(C)[O-]; InChIKey UQYSJTDLRLYPNU-OOXGFABVSA-L; KEGG C20626; reaction: UDP + H+ + alpha-D-Gal-(1->3)-(alpha-L-Fuc-(1->2))-beta-D-Gal-(1->3)-alpha-D-GalNAc-(1->3)-alpha-D-GalNAc-diphospho-ditrans,octacis-undecaprenol => UDP-galactose + alpha-L-Fuc-(1->2)-beta-D-Gal-(1->3)-alpha-D-GalNAc-(1->3)-alpha-D-GalNAc-diphospho-ditrans,octacis-undecaprenol (rxn40237)
2,3-Bis-(O-phytanyl)-sn-glycero-1-phospho-L-serine (cpd31239): formula C46H93NO8P, charge -1, mass 819.6717; SMILES CC(C)CCCC(C)CCCC(C)CCCC(C)CCOC[C@@H](COP(=O)([O-])OC[C@H]([NH3+])C(=O)[O-])OCCC(C)CCCC(C)CCCC(C)CCCC(C)C; InChIKey REWAKYJADCBFMU-CIFIPRASSA-M; KEGG C20628; reaction: L-Serine + CDP-2,3-bis-(O-phytanyl)-sn-glycerol <=> CMP + H+ + 2,3-Bis-(O-phytanyl)-sn-glycero-1-phospho-L-serine (rxn40238)
(2S,3S)-3-Hydroxyasparagine (cpd31242): formula C4H8N2O4, charge 0, mass 148.0484; SMILES NC(=O)[C@@H](O)[C@H]([NH3+])C(=O)[O-]; InChIKey VQTLPSCRBFYDNX-LWMBPPNESA-N; synonyms (2S,3S)-2-azaniumyl-3-carbamoyl-3-hydroxypropanoate; (2S,3S)-4-amino-2-ammonio-3-hydroxy-4-oxobutanoate; (2S,3S)-4-amino-2-azaniumyl-3-hydroxy-4-oxobutanoate; (3S)-3-hydroxy-L-asparagine; KEGG C20631; MetaCyc CPD-15117; ChEBI 58850; reaction: O2 + 2-Oxoglutarate + L-Asparagine => CO2 + Succinate + (2S,3S)-3-Hydroxyasparagine (rxn40243)
Methyl gibberellin A9 (cpd31243): formula C20H26O4, charge 0, mass 330.1831; SMILES C=C1C[C@]23C[C@H]1CC[C@H]2[C@@]12CCC[C@](C)(C(=O)O1)[C@H]2[C@@H]3C(=O)OC; InChIKey GKRMJALKMNRHGF-OKBBACTKSA-N; KEGG C20632; reaction: S-Adenosyl-L-methionine + Gibberellin A9 <=> S-Adenosyl-homocysteine + Methyl gibberellin A9 (rxn40244)
Methyl gibberellin A4 (cpd31244): formula C20H26O5, charge 0, mass 346.178; SMILES C=C1C[C@]23C[C@H]1CC[C@H]2[C@@]12CC[C@H](O)[C@](C)(C(=O)O1)[C@H]2[C@@H]3C(=O)OC; InChIKey XBDTWBSMNXMGIJ-CPSMVOCUSA-N; KEGG C20633; reaction: S-Adenosyl-L-methionine + Gibberellin A4 <=> S-Adenosyl-homocysteine + Methyl gibberellin A4 (rxn40245)
1-Archaetidyl-1D-myo-inositol 3-phosphate (cpd31251): formula C49H97O14P2, charge -3, mass 974.6588; SMILES CC(C)CCCC(C)CCCC(C)CCCC(C)CCOC[C@@H](COP(=O)([O-])O[C@@H]1[C@H](O)[C@H](OP(=O)([O-])[O-])[C@@H](O)[C@H](O)[C@H]1O)OCCC(C)CCCC(C)CCCC(C)CCCC(C)C; InChIKey ZEUIOZPPYUDCRR-RSLURMCMSA-K; synonyms 1-Saturated archaetidyl-1D-myo-inositol 3-phosphate; Archaetidylinositol phosphate; KEGG C20642; reaction: Inositol 3-phosphate + CDP-2,3-bis-(O-phytanyl)-sn-glycerol <=> CMP + H+ + 1-Archaetidyl-1D-myo-inositol 3-phosphate (rxn40258)
Wybutosine in tRNA(Phe) (cpd31262): formula C31H41N6O24P3R2, charge -4, mass 0.0; KEGG C20660; reaction: CO2 + S-Adenosyl-L-methionine + 7-[(3S)-3-Amino-3-(methoxycarbonyl)propyl]wyosine in tRNA(Phe) <=> S-Adenosyl-homocysteine + 3 H+ + Wybutosine in tRNA(Phe) (rxn40343)
7-(2-Hydroxy-3-amino-3-carboxypropyl)wyosine in tRNA(Phe) (cpd31263): formula C28H37N6O23P3R2, charge -4, mass 0.0; KEGG C20661; reaction: O2 + 2-Oxoglutarate + 7-[(3S)-(3-Amino-3-carboxypropyl)]wyosine in tRNA(Phe) <=> CO2 + Succinate + H+ + 7-(2-Hydroxy-3-amino-3-carboxypropyl)wyosine in tRNA(Phe) (rxn40298)
Hydroxywybutosine in tRNA(Phe) (cpd31264): formula C31H41N6O25P3R2, charge -4, mass 0.0; KEGG C20662
(-)-Bornyl diphosphate (cpd31265): formula C10H17O7P2, charge -3, mass 314.0684; SMILES CC1(C)C2CCC1(C)[C@H](OP(=O)([O-])OP(=O)([O-])[O-])C2; InChIKey VZPAJODTZAAANV-CCNFQMFXSA-K; synonyms (2R,4S)-1,7,7-Trimethylbicyclo[2.2.1]hept-2-yl diphosphate; KEGG C20664; reaction: Geranyldiphosphate => (-)-Bornyl diphosphate (rxn40289)
N-Isovaleryl-L-homoserine lactone (cpd31270): formula C9H15NO3, charge 0, mass 185.1052; SMILES CC(C)CC(=O)N[C@H]1CCOC1=O; InChIKey DUHWGLQNCKHNBY-ZETCQYMHSA-N; synonyms 3-methyl-N-[(3S)-2-oxotetrahydrofuran-3-yl]butanamide; N-isopentanoyl-L-homoserine lactone; KEGG C20673; MetaCyc CPD-15570; ChEBI 74958; reaction: S-Adenosyl-L-methionine + Isovaleryl-CoA => CoA + H+ + 5-Methylthioadenosine + N-Isovaleryl-L-homoserine lactone (rxn40302)
N-(4-Coumaroyl)-L-homoserine lactone (cpd31272): formula C13H13NO4, charge 0, mass 247.0845; SMILES O=C(/C=C/c1ccc(O)cc1)N[C@H]1CCOC1=O; InChIKey CCIXZFJYFQJTGK-GQOHGMTASA-N; synonyms N-4-coumaroyl-L-homoserine lactone; KEGG C20677; MetaCyc CPD-15572; reaction: S-Adenosyl-L-methionine + 4-Coumaroyl-CoA => CoA + H+ + 5-Methylthioadenosine + N-(4-Coumaroyl)-L-homoserine lactone (rxn40305)
26-Deglucoprotodioscin (cpd31273): formula C45H74O17, charge 0, mass 886.4926; SMILES C[C@@H](CO)CC[C@@]1(O)O[C@H]2C[C@H]3[C@@H]4CC=C5C[C@@H](O[C@@H]6O[C@H](CO)[C@@H](O[C@@H]7O[C@@H](C)[C@H](O)[C@@H](O)[C@H]7O)[C@H](O)[C@H]6O[C@@H]6O[C@@H](C)[C@H](O)[C@@H](O)[C@H]6O)CC[C@]5(C)[C@H]4CC[C@]3(C)[C@H]2[C@@H]1C; InChIKey HTURSHLCTQHPMM-ZGXDEBHDSA-N; synonyms (3beta,22R,25R)-22,26-dihydroxyfurost-5-en-3-yl alpha-L-rhamnopyranosyl-(1->2)-[alpha-L-rhamnopyranosyl-(1->4)]-beta-D-glucopyranoside; KEGG C20678; ChEBI 74026; reaction: H2O + Protodioscin <=> D-Glucose + 26-Deglucoprotodioscin (rxn40306)
dTDP-alpha-D-fucofuranose (cpd31274): formula C16H24N2O15P2, charge -2, mass 548.0808; SMILES Cc1cn([C@H]2C[C@H](O)[C@@H](COP(=O)([O-])OP(=O)([O-])O[C@H]3O[C@@H]([C@@H](C)O)[C@H](O)[C@H]3O)O2)c(=O)[nH]c1=O; InChIKey NPFKVELMLMVECN-LEBCEQFGSA-L; synonyms dTDP-alpha-D-Fucf(2-); thymidine 5'-[3-(6-deoxy-alpha-D-galactofuranosyl) diphosphate]; thymidine 5'-[3-(alpha-D-fucofuranosyl) diphosphate]; KEGG C20682; ChEBI 76275; reaction: dTDP-D-fucose <=> dTDP-alpha-D-fucofuranose (rxn40307)